# 10,16-Dihydroxyhexadecanoic acid
KEGG compound C08285
Also called: Hexadecanoic acid, 10,16-dihydroxy-

Properties
- Formula: C16H32O4
- Exact mass: 288.2301
- Mol weight: 288.42

Reactions
- 16-Hydroxypalmitate + NADPH + Oxygen + H+ <=> 10,16-Dihydroxyhexadecanoic acid + NADP+ + H2O (R09460, EC 1.14.-.-)

Pathways
- Cutin, suberine and wax biosynthesis (map00073)

Classification
- Lipids > FA  Fatty acyls > FA01 Fatty Acids and Conjugates > FA0105 Hydroxy fatty acids

Cross-references
- CAS: 3233-90-7
- PubChem: 10483
- LIPIDMAPS: LMFA01050341
- KNApSAcK: C00007440
- NIKKAJI: J1.900.757J
